Organisms with evidence: Salvia fruticosa, Picea abies, Pinus taeda, Selaginella moellendorffii, Abies grandis
Source: MetaCyc
The source copy stores no step order; order and directions below are inferred from shared metabolites.

Reaction steps:
1. geranylgeranyl diphosphate => (+)-copalyl diphosphate (EC 5.5.1.12)
   enzyme: copalyl diphosphate synthase [Salvia fruticosa], encoded by CDS (A0A0A7RQ84)
   enzyme: (+)-copalyl diphosphate synthase [Picea abies], encoded by TPS-Iso (Q675L5); located in plastid
   enzyme: (+)-copalyl diphosphate synthase [Pinus taeda], encoded by TPS-LAS (Q50EK2)
   enzyme: ent-copalyl diphosphate synthase [Selaginella moellendorffii], encoded by CPSKSL1 (D8SAZ5), MDS (SELMODRAFT_450918)
   enzyme: (+)-copalyl diphosphate synthase [Abies grandis], encoded by gg-agi (Q38710)
   enzyme: (+)-copalyl diphosphate synthase [Picea abies], encoded by TPS-LAS (Q675L4)
2. (+)-copalyl diphosphate => diphosphate + abieta-7,13-diene (EC 4.2.3.18)
   enzyme: abietadiene synthase [Abies grandis], encoded by gg-agi (Q38710)
   enzyme: abietadiene synthase [Pinus taeda], encoded by TPS-LAS (Q50EK2)
   enzyme: abietadiene synthase [Picea abies], encoded by TPS-LAS (Q675L4)
3. abieta-7,13-diene + an oxidized unknown electron carrier => abietatriene + a reduced unknown electron carrier
   no enzyme is linked to this step in the database
4. H+ + abietatriene + NADPH + oxygen => dehydroabietadienol + NADP+ + H2O (EC 1.14.13.-)
   no enzyme is linked to this step in the database
5. dehydroabietadienol + a reduced [NADPH-hemoprotein reductase] + oxygen => dehydroabietadiene-diol + an oxidized [NADPH-hemoprotein reductase] + H2O (EC 1.14.13)
   enzyme: abietadienol hydroxylase [Pinus taeda], encoded by CYP720B1 (Q50EK6)
6. dehydroabietadiene-diol => dehydroabietadienal + H2O (spontaneous)
   enzyme: Abietadienol/abietadienal oxidase [Pinus taeda], encoded by CYP720B1 (Q50EK6)
7. dehydroabietadienal + a reduced [NADPH-hemoprotein reductase] + oxygen => dehydroabietate + an oxidized [NADPH-hemoprotein reductase] + H2O + H+ (EC 1.14.13)
   enzyme: abietadienol hydroxylase [Pinus taeda], encoded by CYP720B1 (Q50EK6)
8. abieta-7,13-diene + oxygen + a reduced [NADPH-hemoprotein reductase] => abieta-7,13-dien-18-ol + H2O + an oxidized [NADPH-hemoprotein reductase] (EC 1.14.14.144)
   enzyme: abieta-7,13-diene hydroxylase, gene not recorded (protein abietadiene hydroxylase); inhibited by ancymidol, metyrapone, carbon monoxide
   follows step 2
9. abieta-7,13-dien-18-ol + a reduced [NADPH-hemoprotein reductase] + oxygen => abieta-7,13-dien-18,18-diol + an oxidized [NADPH-hemoprotein reductase] + H2O (EC 1.14.13.109)
   enzyme: abietadienol hydroxylase [Pinus taeda], encoded by CYP720B1 (Q50EK6)
10. abieta-7,13-dien-18,18-diol => abieta-7,13-diene-18-al + H2O (spontaneous)
   enzyme: abietadiene-diol hydrolase [Pinus taeda], encoded by CYP720B1 (Q50EK6)
11. abieta-7,13-diene-18-al + a reduced [NADPH-hemoprotein reductase] + oxygen => abieta-7,13-diene-18-oate + an oxidized [NADPH-hemoprotein reductase] + H2O + H+ (EC 1.14.13)
   enzyme: abietadienol hydroxylase [Pinus taeda], encoded by CYP720B1 (Q50EK6)
12. abieta-7,13-diene-18-al + H2O + NAD+ => abieta-7,13-diene-18-oate + NADH + 2 H+ (EC 1.2.1.74)
   enzyme: abieta-7,13-dien-18-al dehydrogenase, gene not recorded (protein abietadienal dehydrogenase)
   follows step 10
13. (+)-copalyl diphosphate => neoabietadiene + diphosphate (EC 4.2.3.132)
   enzyme: neoabietadiene synthase [Picea abies], encoded by TPS-LAS (Q675L4)
   enzyme: neoabietadiene synthase [Pinus taeda], encoded by TPS-LAS (Q50EK2)
   follows step 1
14. H+ + neoabietadiene + NADPH + oxygen => neoabietadienol + NADP+ + H2O (EC 1.14.13.-)
   no enzyme is linked to this step in the database
15. H+ + neoabietadienol + NADPH + oxygen => neoabietadiene-diol + NADP+ + H2O (EC 1.14.13.-)
   no enzyme is linked to this step in the database
16. neoabietadiene-diol => neoabietadienal + H2O (spontaneous)
17. neoabietadienal + NADPH + oxygen => neoabietic acid + NADP+ + H2O (EC 1.14.13.-)
   no enzyme is linked to this step in the database
18. (+)-copalyl diphosphate => palustradiene + diphosphate (EC 4.2.3.-)
   enzyme: palustradiene synthase [Pinus taeda], encoded by TPS-LAS (Q50EK2)
   enzyme: palustradiene synthase [Picea abies], encoded by TPS-LAS (Q675L4)
   follows step 1
19. H+ + palustradiene + NADPH + oxygen => palustradienol + NADP+ + H2O (EC 1.14.13.-)
   no enzyme is linked to this step in the database
20. H+ + palustradienol + NADPH + oxygen => palustradiene-diol + NADP+ + H2O (EC 1.14.13.-)
   no enzyme is linked to this step in the database
21. palustradiene-diol => palustradienal + H2O (spontaneous)
22. palustradienal + NADPH + oxygen => palustric acid + NADP+ + H2O (EC 1.14.13.-)
   no enzyme is linked to this step in the database
23. (+)-copalyl diphosphate => levopimaradiene + diphosphate (EC 4.2.3.32)
   enzyme: levopimaratadiene synthase [Picea abies], encoded by TPS-LAS (Q675L4)
   enzyme: levopimaradiene synthase [Pinus taeda], encoded by TPS-LAS (Q50EK2)
   follows step 1
24. H+ + levopimaradiene + NADPH + oxygen => levopimaradienol + NADP+ + H2O (EC 1.14.13.-)
   no enzyme is linked to this step in the database
25. levopimaradienol + a reduced [NADPH-hemoprotein reductase] + oxygen => levopiramadiene-diol + an oxidized [NADPH-hemoprotein reductase] + H2O (EC 1.14.13)
   enzyme: abietadienol hydroxylase [Pinus taeda], encoded by CYP720B1 (Q50EK6)
26. levopiramadiene-diol => levopimaradienal + H2O (spontaneous)
   enzyme: Abietadienol/abietadienal oxidase [Pinus taeda], encoded by CYP720B1 (Q50EK6)
27. levopimaradienal + a reduced [NADPH-hemoprotein reductase] + oxygen => levopimaric acid + an oxidized [NADPH-hemoprotein reductase] + H2O + H+ (EC 1.14.13.-)
   enzyme: abietadienol hydroxylase [Pinus taeda], encoded by CYP720B1 (Q50EK6)
28. (+)-copalyl diphosphate => (+)-isopimara-7,15-diene + diphosphate (EC 4.2.3.44)
   enzyme: isopimara-7,15-diene synthase [Picea abies], encoded by TPS-Iso (Q675L5); located in plastid
   follows step 1
29. H+ + (+)-isopimara-7,15-diene + NADPH + oxygen => isopimara-7,15-dienol + NADP+ + H2O (EC 1.14.13.-)
   no enzyme is linked to this step in the database
30. isopimara-7,15-dienol + a reduced [NADPH-hemoprotein reductase] + oxygen => isopimaradiene-diol + an oxidized [NADPH-hemoprotein reductase] + H2O (EC 1.14.14.-)
   enzyme: abietadienol hydroxylase [Pinus taeda], encoded by CYP720B1 (Q50EK6)
31. isopimaradiene-diol => isopimara-7,15-dienal + H2O (spontaneous)
   enzyme: Abietadienol/abietadienal oxidase [Pinus taeda], encoded by CYP720B1 (Q50EK6)
32. isopimara-7,15-dienal + a reduced [NADPH-hemoprotein reductase] + oxygen => isopimarate + an oxidized [NADPH-hemoprotein reductase] + H2O + H+ (EC 1.14.13)
   enzyme: abietadienol hydroxylase [Pinus taeda], encoded by CYP720B1 (Q50EK6)

Genes (7): CDS, TPS-Iso, TPS-LAS, CPSKSL1, gg-agi, MDS, CYP720B1

This is the pathway superpathway of diterpene resin acids biosynthesis

Identifier: PWY-5416
Pathway class: Resin Acid Biosynthesis
Sub-pathways: isopimaric acid biosynthesis; dehydroabietic acid biosynthesis; levopimaric acid biosynthesis; palustric acid biosynthesis; neoabietic acid biosynthesis; abietic acid biosynthesis
Expected taxonomic range: Coniferales
Expected taxonomic range: Pinidae
